2-deoxy-D-ribose 1-phosphate degradation in Staphylococcus aureus (strain Mu50 / ATCC 700699)

Class: Carbohydrate degradation

Sub-pathway: D-glyceraldehyde 3-phosphate and acetaldehyde from 2-deoxy-alpha-D-ribose 1-phosphate
Step 1 of 2: Phosphopentomutase, gene deoB (SAV0139), UniProt P63925, EC 5.4.2.7
  2-deoxy-alpha-D-ribose 1-phosphate = 2-deoxy-D-ribose 5-phosphate [RHEA:27658]
  alpha-D-ribose 1-phosphate = D-ribose 5-phosphate [RHEA:18793]
  Cofactors: Mn(2+)
  Location: Cytoplasm
  Evidence for the pathway: by sequence model
Step 2 of 2: Deoxyribose-phosphate aldolase 1, gene deoC1 (SAV0138), UniProt P61108, EC 4.1.2.4
  2-deoxy-D-ribose 5-phosphate = D-glyceraldehyde 3-phosphate + acetaldehyde [RHEA:12821]
  Location: Cytoplasm
  Function: Catalyzes a reversible aldol reaction between acetaldehyde and D-glyceraldehyde 3-phosphate to generate 2-deoxy-D-ribose 5-phosphate.
  Evidence for the pathway: by sequence model
Step 2 of 2: Deoxyribose-phosphate aldolase 2, gene deoC2 (SAV2137), UniProt P61084, EC 4.1.2.4
  2-deoxy-D-ribose 5-phosphate = D-glyceraldehyde 3-phosphate + acetaldehyde [RHEA:12821]
  Location: Cytoplasm
  Function: Catalyzes a reversible aldol reaction between acetaldehyde and D-glyceraldehyde 3-phosphate to generate 2-deoxy-D-ribose 5-phosphate.
  Evidence for the pathway: by sequence model
